acetaldehyde biosynthesis I (MetaCyc pathway; reactions matched in BKMS-react)

1. a primary alcohol + NAD+ = an aldehyde + NADH + H+
   enzyme: alcohol dehydrogenase (EC 1.1.1.1) [Homo sapiens ADH1A, ADH1B, ADH1C, ADH6, ADH7, ADH5; Mus musculus Adh1, Adh7, Adh5; Saccharomyces cerevisiae S288C ADH1, ADH2, ADH3, ADH4, ADH5, SFA1; Escherichia coli K-12 yiaY, adhE, adhP, eutG, frmA; Arabidopsis thaliana ADH1, At1g22430, At1g22440, At1g32780, At1g64710, At4g22110, At5g24760, At5g42250, ADH2]; L-threonine 3-dehydrogenase (EC 1.1.1.103) [Mus musculus Tdh; Escherichia coli K-12 yiaY, tdh; Bacillus subtilis subsp. subtilis str. 168 tdh]; D-arabinitol 4-dehydrogenase (EC 1.1.1.11); L-iditol 2-dehydrogenase (EC 1.1.1.14) [Homo sapiens SORD; Mus musculus Sord; Bacillus subtilis subsp. subtilis str. 168 gutB]; mannitol-1-phosphate 5-dehydrogenase (EC 1.1.1.17) [Escherichia coli K-12 mtlD; Bacillus subtilis subsp. subtilis str. 168 mtlD]; carbonyl reductase (NADPH) (EC 1.1.1.184) [Homo sapiens CBR1, CBR3, DHRS4; Mus musculus Cbr1, Cbr2, Cbr3, Dhrs4]; long-chain-alcohol dehydrogenase (EC 1.1.1.192); alcohol dehydrogenase (NADP+) (EC 1.1.1.2) [Homo sapiens AKR1A1, AKR7A3; Mus musculus Akr1a1; Saccharomyces cerevisiae S288C ADH6, ADH7, YPR1; Escherichia coli K-12 ahr, dkgA, dkgB, gpr, yahK, yeaE, yqhD]; 1,3-propanediol dehydrogenase (EC 1.1.1.202); aldose reductase (EC 1.1.1.21) [Homo sapiens AKR1B1; Mus musculus Akr1b7, Akr1b8, Akr1b1; Saccharomyces cerevisiae S288C GRE3]; methanol dehydrogenase (EC 1.1.1.244); cyclohexanol dehydrogenase (EC 1.1.1.245); 3-methylbutanal reductase (EC 1.1.1.265) [Saccharomyces cerevisiae S288C GRE2]; S-(hydroxymethyl)glutathione dehydrogenase (EC 1.1.1.284) [Homo sapiens ADH5; Mus musculus Adh5; Saccharomyces cerevisiae S288C SFA1; Escherichia coli K-12 frmA; Arabidopsis thaliana ADH2]; S-(hydroxymethyl)mycothiol dehydrogenase (EC 1.1.1.306); (R,R)-butanediol dehydrogenase (EC 1.1.1.4) [Homo sapiens SORD; Saccharomyces cerevisiae S288C BDH1; Bacillus subtilis subsp. subtilis str. 168 bdhA]; D-xylose reductase (NADPH) (EC 1.1.1.431) [Saccharomyces cerevisiae S288C GRE3]; glycerol dehydrogenase (EC 1.1.1.6) [Escherichia coli K-12 gldA]; alcohol dehydrogenase [NAD(P)+] (EC 1.1.1.71) [Homo sapiens CBR1; Mus musculus Cbr1]; octanol dehydrogenase (EC 1.1.1.73); lactaldehyde reductase (EC 1.1.1.77) [Escherichia coli K-12 fucO]; methylglyoxal reductase (NADH) (EC 1.1.1.78) [Saccharomyces cerevisiae S288C ADH1]; isopropanol dehydrogenase (NADP+) (EC 1.1.1.80); (R)-specific secondary alcohol dehydrogenase (NADH) (EC 1.1.1.B4)
   note: general reaction   NADP+ (ec 1.1.1.71, see R00625); NADP+ (ec 1.1.1.71, see R00746); natural substrates
   ids: KEGG R00623,R00754,R07326; MetaCyc ALCOHOL-DEHYDROG-GENERIC-RXN,ALCOHOL-DEHYDROG-RXN,ALCOHOL-DEHYDROGENASE-NADP+-RXN_WOP; SABIO-RK 597; BRENDA BR29164,BS139564,BS405084
Gene names in square brackets are Swiss-Prot proteins with that EC number.